A compound

Properties
* Formula: C21H34O
* Exact mass: 302.2610
* Mol weight: 302.49

Reactions
* Pregnan-21-ol + NAD+ <=> this compound + NADH + H+ (R03043, EC 1.1.1.150)
* this compound + NADPH + H+ <=> Pregnan-21-ol + NADP+ (R03044, EC 1.1.1.151)

Classification
* Lipids > ST  Sterol lipids > ST02 Steroids > ST0203 C21 steroids (gluco/mineralocorticoids, progestogins) and derivatives

Name of this compound: Pregnan-21-al
KEGG compound C00891

Cross-references
* PubChem: 4147
* LIPIDMAPS: LMST02030162
* NIKKAJI: J2.730.991G
